hsa-miR-6855-3p
Homo sapiens, miRTarBase

Content: experimentally tested microRNA to target interactions; genes are those of the organism named

Repressed targets with strong evidence (1):
- PRDX5 (peroxiredoxin 5): Luciferase reporter assay, Immunoprecipitaion (IP), Immunofluorescence, qRT-PCR; PMID 31987042

Weak evidence from HITS-CLIP, PMID 19536157 (5):
CYP4F11, FKRP, MTMR6, RBX1, SH2D5

Weak evidence from HITS-CLIP, PMID 23313552 (1):
CCDC71L

Weak evidence from HITS-CLIP, PMID 23824327 (31):
AP5M1 ARHGAP18 BNC2 CD40LG CHCHD3 DCP2 EIF4EBP2 FBXL4 FMO4 HSPD1 HYCC2 IL17REL IL2RA KAT6B MAPKAPK5 MED28 MICALL1 MTX3 POLA2 RBBP5 RBM23 S1PR3 SLC25A45 SMOC1 SSX5
TRPC4AP UPF3A VIPR1 ZNF106 ZNF440 ZNF621

Weak evidence from HITS-CLIP, PMID 24906430 (2):
KIAA0040, FEM1A

Weak evidence from HITS-CLIP, PMID 27418678 (1):
GRM3

Weak evidence from HITS-CLIP, PMID 28735896 (3):
CMTM6, KREMEN1, MRNIP

Weak evidence from PAR-CLIP, PMID 20371350 (3):
RFC5 PIGP KCTD15

Weak evidence from PAR-CLIP, PMID 21572407 (2):
MOB1A FOXC1

Weak evidence from PAR-CLIP, PMID 22012620 (4):
DBN1, PDE4D, SCD, ZNF772

Weak evidence from PAR-CLIP, PMID 22100165 (7):
- AKR7A2 (aldo-keto reductase family 7 member A2)
- ANTXR2 (ANTXR cell adhesion molecule 2)
- CADM2 (cell adhesion molecule 2)
- CMTM4 (CKLF like MARVEL transmembrane domain containing 4)
- FGF1 (fibroblast growth factor 1)
- ZNF525 (zinc finger protein 525)
- ZNF701 (zinc finger protein 701)

Weak evidence from PAR-CLIP, PMID 22291592 (3):
- DDR2 (discoidin domain receptor tyrosine kinase 2)
- FLG2 (filaggrin 2)
- INO80B (INO80 complex subunit B)

Weak evidence from PAR-CLIP, PMID 23446348 (6):
- F8A2 (coagulation factor VIII associated 2)
- F8A3 (coagulation factor VIII associated 3)
- GOLGA8B (golgin A8 family member B)
- LSM14A (LSM14A mRNA processing body assembly factor)
- MTPN (myotrophin)
- TOMM5 (translocase of outer mitochondrial membrane 5)

Weak evidence from PAR-CLIP, PMID 23592263 (7):
- GNG5 (G protein subunit gamma 5)
- YARS1 (tyrosyl-tRNA synthetase 1)
- PANK1 (pantothenate kinase 1)
- GABARAP (GABA type A receptor-associated protein)
- TET3 (tet methylcytosine dioxygenase 3)
- GOLGA8A (golgin A8 family member A)
- TSC22D2 (TSC22 domain family member 2)

Weak evidence from PAR-CLIP, PMID 24398324 (1):
- TXNIP (thioredoxin interacting protein)

Weak evidence from PAR-CLIP, PMID 26701625 (8):
NIBAN2, KMT2D, MIER2, E2F6, BRD2, ELFN2, LINC01556, SERTAD2

Weak evidence from PAR-CLIP, PMID 27292025 (4):
FBXO33 GDE1 GINS2 MPRIP
